mir22a (ZFIN:ZDB-MIRNAG-050103-9)
Organism: Danio rerio
Type: Gene Ontology causal activity model

Annotated activities:
- dre-mir-22a has no recorded molecular function [no data found: GO_REF:0000015]
- dre-mir-22a acts causally upstream of or within hematopoietic stem cell homeostasis [mutant phenotype: PMID 28350988]
- dre-mir-22a acts causally upstream of or within miRNA-mediated post-transcriptional gene silencing [author statement without traceable support: PMID 11679670]
- dre-mir-22a acts causally upstream of or within vasculature development [genetic interaction: PMID 28112401]
Other statements:
- dre-mir-22a has no recorded location [no data found: GO_REF:0000015]